Ortholog: nucleoside permease
KEGG ortholog K16325
Symbol: nupX

## Functional classification
- KEGG Orthology (KO) > Brite Hierarchies > Protein families: signaling and cellular processes > Transporters
- Transporters > Other transporters > Electrochemical potential-driven transporters

## Genes in model organisms
- Escherichia coli K-12 MG1655: nupX

## Cross-references
- COG: COG1972
- GO: 0005415
- TC: 2.A.41.2.10

## References
- Petersen C and Moller LB. The RihA, RihB, and RihC ribonucleoside hydrolases of Escherichia coli. Substrate specificity, gene expression, and regulation. J Biol Chem 276:884-94 (2001) PMID:11027694
